Schematic of AP-P synthesis from L-Th-P in S
The L-Thr kinase/ L-Thr-phosphate decarboxylase (CobD) enzyme from Methanosarcina mazei Gö1 contains metallocenters needed for optimal activity. Norbert K. Tavares, et al. Biochemistry. 2019 Jul 30;58(30):3260-3279. PMC6667302, F1

In S. enterica and other bacterial Cba producers the AP-P synthesis reactions are performed by two separate enzymes, PduX and CobD (boxed pathway). In M. mazei, both reactions are performed by the MmCobD enzyme (oval). AP-P is attached to AdoCby, which is produced de novo from uroporphyrinogen III or transported into the cell. For the laboratory experiments described here, cobyric acid dicyanide [(CN)2Cby] was added to the growth medium. (CN)2Cby is de-cyanated by an unknown mechanism in S. enterica and adenosylated by an adenosyltransferase (CobA). AdoCby enters the pathway as indicated where AP-P is attached by the adenosylcobinamide-phosphate synthase, CbiB. AdoCbl is the final product of the pathway. Abbreviations: L-Thr; L-threonine, L-Thr-P; L-threonine-O-3-phosphate, AP-P; (R)-1-amino-propan-2-ol-O-phosphate, Cby; cobyric acid, Ado; 5’-deoxyadenosine (5’deoxyadenosyl α-axial ligand), AdoCby; adenosylcobyric acid, (CN)2Cby; cobyric acid dicyanide, CN; cyanide, AdoCbi-P; adenosylcobinamide phosphate, AdoCbl (a.k.a. Ado-B12); adenosylcobalamin, PPPi; triphosphate, Co; cobalt, CobA; ATP:Co(I)rrinoid adenosyltransferase, CbiB; adenosylcobinamide-phosphate synthase, PduX; L-threonine kinase; CobD; L-threonine-O-3-phosphate decarboxylase, CobUSTC; enzymes involved in the assembly of the nucleotide loop, CobU; adenosylcobinamide kinase/adenosylcobinamide-phosphate guanylyltransferase, CobS; cobalamin-5’-phosphate synthase, CobT; nicotinate mononucleotide (NaMN):5,6-dimethylbenzimidazole phosphoribosyltransferase, CobC; cobalamin-5’-phosphate phosphatase (the last enzyme of the pathway).
